Organism: Bradyrhizobium japonicum USDA 110
Source: RegPrecise 3
Regulator type: Transcription factor
Size: 1 genes in 1 operons
Method: comparative genomics reconstruction; positions are relative to the first gene's start codon

Regulated operons:
- COG1917. Site: CCTTGGTACA-(14)-TCTTGGTGCT at -29 (score 9.9). Genes: COG1917 (bll6976): Uncharacterized conserved protein, contains double-stranded beta-helix domain.

Regulon: Blr6977 regulon
Regulator family: GntR/MocR
Regulator locus tag: blr6977
Regulog: Blr6977 - Rhizobiales
